ADAM22 (ADAM metallopeptidase domain 22)
Signalling relations curated in SPIKE. Organism: Homo sapiens.

Interacts with: ABI2 (IP) [PMID 12463424, 16189514]; YWHAZ (Y2H) [PMID 12589811]